Curated chemical-gene interactions, Comparative Toxicogenomics Database
Organism: organism not stated

Interactions in context:
- the compound analog binds to and results in decreased activity of CCKAR protein (PMID 20977279)

Compound: 5-benzo(1,3)dioxol-5-yl-1-(2,5-dichloro-phenyl)-1H-pyrazole-3-carbaldehyde (MeSH C000589596)
